ZNF337: pathway-derived functional interactions
Reactome functional interaction network. Organism: Homo sapiens.

- ZNF337 is acted on by [expression control] HSF1, SIX5.